GPR77: innate immunity interactions
Curated in InnateDB. Organism: Homo sapiens.

- C5 (C5a) physically associates with GPR77 (C5L2) (physical association). competition binding, epithelial cell, embryonic kidney cell line, PMID 19100624
- C5 (C5a) physically associates with GPR77 (C5L2) (physical association). competition binding, precursor B cell, PMID 12899627
- C5 (C5a) physically associates with GPR77 (C5L2) (physical association). competition binding, precursor B cell, PMID 20044484